# yvrHb to yvrE operon

Organism: Bacillus subtilis 168
Source: SubtiWiki

Genes in order:
1. yvrHb (BSU_33221): two-component response regulator (OmpR family)
2. yvrG (BSU_33210): two-component sensor histidine kinase
3. yvrE (BSU_33200): glucono-lactonase
